# splAB

Organism: Bacillus subtilis 168
Source: DBTBS 4.1

Genes
Genes Synonyms Direction Genome position Function COG ID
splA ykxI + 1461453..1461692

 
splB spl + 1461770..1462798 COG1533L

Operon evidence: 5' primer extension of splB
Reference: Fajardo-Cavazos P, et al. (1993), Fajardo-Cavazos P & Nicholson WL (2000), Pedraza-Reyes M, et al. (1994)

Promoters

Binding factor Regulation Location Absolute position Binding seq.(cis-element) Experimental evidence
SigG Promoter -40:+4 1461397..1461440 TTTTTTTCATAAGTAAGGGTATAGAAGGACACAATAACATGGCT Pedraza-Reyes M, et al. (1994): RG DB OV PE RO
Pedraza-Reyes M, et al. (1997): SDM RG
SplA Negative ND ND ND Pedraza-Reyes M, et al. (1997): DB RG
Fajardo-Cavazos P & Nicholson WL (2000): DB RG DP OV
SigG Promoter -41:+4 1461705..1461749 TACAACTCATATCCTTTCCGCCTAGTGAGAAAAGTAACGTTAGTA Pedraza-Reyes M, et al. (1994): RG DB OV PE
Pedraza-Reyes M, et al. (1997): DB RG OV

Terminator

Terminator sequence Absolute position Position from stop codon Free energy [kcal/mol] Downstream of
TTAAACGGGCTGTTGTGATCAACAGCTCGCTTTTTTATAAAAAAC
     >>>>>>>>>>    <<<<<<<<<<
1462800..1462823
2..25
-16.9
splB
